L-methionine biosynthesis via de novo pathway in Xenopus laevis (African clawed frog)

Class: Amino-acid biosynthesis

Sub-pathway: L-methionine from L-homocysteine (BhmT route)
Step 1 of 1: Betaine--homocysteine S-methyltransferase 1, gene bhmt, UniProt Q5XGM3, EC 2.1.1.5
  L-homocysteine + glycine betaine = N,N-dimethylglycine + L-methionine [RHEA:22336]
  Cofactors: Zn(2+)
  Location: Cytoplasm
